Organism: Mus musculus
Source: miRTarBase
Content: experimentally tested microRNA to target interactions; genes are those of the organism named

Weak evidence from HITS-CLIP, PMID 23597149 (1):
- Trpc7 (transient receptor potential cation channel, subfamily C, member 7)

Weak evidence from HITS-CLIP, PMID 26203562 (1):
Triml1

microRNA: mmu-miR-542-5p
